Succinic acid + Ubiquinone = Fumaric acid + Ubiquinol ( Citrate cycle )
Source: INOH, through Pathway Commons. Organism: Homo sapiens.
The pairs below are inferred automatically from reactions and complexes. Any citations are for those, not for the pair itself. Where INOH names a whole class, such as kinases, every member is listed, tested or not.

Network:
- Each of Fumaric acid, succinic acid, ubiquinol is consumed under control of SDHA, SDHB.
- ubiquinones is consumed under control of SDHA, SDHB [PMID 6945861].
- Each of Fumaric acid, ubiquinol is used to produce succinic acid, ubiquinones.
- Each of succinic acid, ubiquinones is used to produce Fumaric acid, ubiquinol.
- Each of SDHA, SDHB controls production of Fumaric acid, succinic acid, ubiquinones; ubiquinol [PMID 6945861, 8682198, 23564345, 23747254, 25564869].
- Fumaric acid reacts with ubiquinol.
- succinic acid reacts with ubiquinones.

Genes (2): SDHA, SDHB
Small molecules (4): Fumaric acid; succinic acid; ubiquinol; ubiquinones